AUTS2 (Homo sapiens): relations recorded in Comparative Toxicogenomics Database
This database curates links between chemicals and genes. Its gene-to-gene pairs are inferred by rule, often only because both genes are linked to the same chemical, so the cited papers may not show a direct effect.

AUTS2 has its expression controlled by NOG [PMID 27188386].
AUTS2 has its state changed by ABCB1 [PMID 25728017, 28903495]; ALAD [PMID 16341691, 19515364, 20510440, 28903495, 30025905, 30081045]; ALDH2 [PMID 28212632, 28903495]; BACH1 [PMID 28903495, 36096218]; GCLM [PMID 25728017, 28903495]; GSTT1 [PMID 25728017, 28903495]; HECTD4 [PMID 28212632, 28903495]; MT2A [PMID 22005883, 28903495]; MYL2 [PMID 28212632, 28903495]; SLC11A2 [PMID 25483413, 28903495]; SLC4A7 [PMID 17687451, 28903495]; STIM1 [PMID 24953315, 28903495]; TRPC1 [PMID 24953315, 28903495]; VDR [PMID 19515364, 20692022, 23433214, 28903495].
AUTS2 is affected by 17beta-estradiol [PMID 19167446, 20068009]; 2-methylcholine [PMID 21179406]; 4,4'-sulfonyldiphenol [PMID 31601247]; Arsenic [PMID 18414638]; Arsenic Trioxide [PMID 25555879]; FR900359 [PMID 37730182]; L-ascorbic acid [PMID 25555879]; N(alpha)-methyl-L-tryptophan [PMID 31054353]; Resveratrol [PMID 19167446]; Vitamin E [PMID 19244175]; aflatoxin B1 [PMID 30157460]; all-trans-retinoic acid [PMID 18230668, 23830798, 33167477]; aristolochic acid A [PMID 33212167]; atrazine [PMID 22378314]; benzene [PMID 19162166]; benzo[a]pyrene [PMID 27901495]; benzo[a]pyrene diol epoxide I [PMID 19150397, 20382639]; benzo[e]pyrene [PMID 30157460]; bisphenol A [PMID 30816183, 31601247, 33670352]; butanal [PMID 26079696]; cadmium atom [PMID 35301059]; cadmium dichloride [PMID 26472689]; caffeine [PMID 35688186]; cisplatin [PMID 27392435]; coumestrol [PMID 19167446].
AUTS2 is affected by cyclosporin A [PMID 20106945]; dorsomorphin [PMID 27188386]; doxorubicin [PMID 29803840]; formaldehyde [PMID 20655997]; fulvestrant [PMID 31601247]; gallic acid [PMID 34408198]; lead(0) [PMID 28903495]; menadione [PMID 20044591]; methapyrilene [PMID 30157460]; methyl methanesulfonate [PMID 23649840]; methylmercury chloride [PMID 23179753, 27188386]; nickel sulfate [PMID 22714537]; phenylmercury acetate [PMID 26272509, 27188386]; sodium arsenite [PMID 28589171]; temozolomide [PMID 31758290]; tert-butyl hydroperoxide [PMID 15336504]; trichostatin A [PMID 24935251]; valproic acid [PMID 19101580, 24935251, 25979313, 28001369, 29154799]; vorinostat [PMID 27188386].